One subsystem of Haecon_GEMv05, a genome-scale metabolic model of Haemonchus contortus: 63 reactions and 4 genes.

reaction | equation | compartment | EC | gene rule | PMID
Lauroyl-CoA hydrolase | H2O + lauroyl-CoA -> CoA + H+ + lauric acid | cytosol | 3.1.2.2 | V3C99_002586 or V3C99_017659 | -
Tridecanoyl-CoA hydrolase | H2O + tridecanoyl-CoA -> CoA + H+ + tridecylic acid | cytosol | 3.1.2.2 | V3C99_002586 or V3C99_017659 | -
Myristoyl-CoA hydrolase | H2O + myristoyl-CoA -> CoA + H+ + myristic acid | cytosol | 3.1.2.2 | V3C99_002586 or V3C99_017659 | -
(9E)-tetradecenoyl-CoA hydrolase | (9E)-tetradecenoyl-CoA + H2O -> (9E)-tetradecenoic acid + CoA + H+ | cytosol | 3.1.2.2 | V3C99_002586 or V3C99_017659 | -
(7Z)-tetradecenoyl-CoA hydrolase | (7Z)-tetradecenoyl-CoA + H2O -> (7Z)-tetradecenoic acid + CoA + H+ | cytosol | 3.1.2.2 | V3C99_002586 or V3C99_017659 | -
5-tetradecenoyl-CoA hydrolase | 5-tetradecenoyl-CoA + H2O -> CoA + H+ + physeteric acid | cytosol | 3.1.2.2 | V3C99_002586 or V3C99_017659 | -
Pentadecanoyl-CoA hydrolase | H2O + pentadecanoyl-CoA -> CoA + H+ + pentadecylic acid | cytosol | 3.1.2.2 | V3C99_002586 or V3C99_017659 | -
Palmitoyl-CoA hydrolase | H2O + palmitoyl-CoA -> CoA + H+ + palmitate | cytosol | 3.1.2.2 | V3C99_002586 or V3C99_017659 | -
Palmitoleoyl-CoA hydrolase | H2O + palmitoleoyl-CoA -> CoA + H+ + palmitolate | cytosol | 3.1.2.2 | V3C99_002586 or V3C99_017659 | -
7-hexadecenoyl-CoA hydrolase | 7-hexadecenoyl-CoA + H2O -> 7-palmitoleic acid + CoA + H+ | cytosol | 3.1.2.2 | V3C99_002586 or V3C99_017659 | -
Heptadecanoyl-CoA hydrolase | H2O + heptadecanoyl-CoA -> CoA + H+ + margaric acid | cytosol | 3.1.2.2 | V3C99_002586 or V3C99_017659 | -
(10Z)-heptadecenoyl-CoA hydrolase | (10Z)-heptadecenoyl-CoA + H2O -> (10Z)-heptadecenoic acid + CoA + H+ | cytosol | 3.1.2.2 | V3C99_002586 or V3C99_017659 | -
9-heptadecenoyl-CoA hydrolase | 9-heptadecenoyl-CoA + H2O -> 9-heptadecylenic acid + CoA + H+ | cytosol | 3.1.2.2 | V3C99_002586 or V3C99_017659 | -
Stearoyl-CoA hydrolase | H2O + stearoyl-CoA -> CoA + H+ + stearate | cytosol | 3.1.2.2 | V3C99_002586 or V3C99_017659 | 10092594, 9153233, 16103133, 16940157, 10578051
(13Z)-octadecenoyl-CoA hydrolase | (13Z)-octadecenoyl-CoA + H2O -> (13Z)-octadecenoic acid + CoA + H+ | cytosol | 3.1.2.2 | V3C99_002586 or V3C99_017659 | -
Cis-vaccenoyl-CoA hydrolase | cis-vaccenoyl-CoA + H2O -> cis-vaccenic acid + CoA + H+ | cytosol | 3.1.2.2 | V3C99_002586 or V3C99_017659 | -
Oleoyl-CoA hydrolase | H2O + oleoyl-CoA -> CoA + H+ + oleate | cytosol | 3.1.2.2 | V3C99_002586 or V3C99_017659 | -
(9E)-octadecenoyl-CoA hydrolase | (9E)-octadecenoyl-CoA + H2O -> CoA + elaidate + H+ | cytosol | 3.1.2.2 | V3C99_002586 or V3C99_017659 | -
(7Z)-octadecenoyl-CoA hydrolase | (7Z)-octadecenoyl-CoA + H2O -> (7Z)-octadecenoic acid + CoA + H+ | cytosol | 3.1.2.2 | V3C99_002586 or V3C99_017659 | -
(6Z,9Z)-octadecadienoyl-CoA hydrolase | (6Z,9Z)-octadecadienoyl-CoA + H2O -> (6Z,9Z)-octadecadienoic acid + CoA + H+ | cytosol | 3.1.2.2 | V3C99_002586 or V3C99_017659 | -
Nonadecanoyl-CoA hydrolase | H2O + nonadecanoyl-CoA -> CoA + H+ + nonadecylic acid | cytosol | 3.1.2.2 | V3C99_017659 | -
Eicosanoyl-CoA hydrolase | eicosanoyl-CoA + H2O -> CoA + eicosanoate + H+ | cytosol | 3.1.2.2 | V3C99_017659 | 10092594, 9153233, 16103133, 16940157, 10578051
(13Z)-eicosenoyl-CoA hydrolase | (13Z)-eicosenoyl-CoA + H2O -> (13Z)-eicosenoic acid + CoA + H+ | cytosol | 3.1.2.2 | V3C99_017659 | -
(11Z)-eicosenoyl-CoA hydrolase | (11Z)-eicosenoyl-CoA + H2O -> cis-gondoic acid + CoA + H+ | cytosol | 3.1.2.2 | V3C99_017659 | -
9-eicosenoyl-CoA hydrolase | 9-eicosenoyl-CoA + H2O -> 9-eicosenoic acid + CoA + H+ | cytosol | 3.1.2.2 | V3C99_017659 | -
(8Z,11Z)-eicosadienoyl-CoA hydrolase | (8Z,11Z)-eicosadienoyl-CoA + H2O -> 8,11-eicosadienoic acid + CoA + H+ | cytosol | 3.1.2.2 | V3C99_017659 | -
(5Z,8Z,11Z)-eicosatrienoyl-CoA hydrolase | (5Z,8Z,11Z)-eicosatrienoyl-CoA + H2O -> CoA + H+ + mead acid | cytosol | 3.1.2.2 | V3C99_017659 | -
Heneicosanoyl-CoA hydrolase | H2O + heneicosanoyl-CoA -> CoA + H+ + heneicosanoic acid | cytosol | 3.1.2.2 | V3C99_017659 | -
Docosanoyl-CoA hydrolase | docosanoyl-CoA + H2O -> behenic acid + CoA + H+ | cytosol | 3.1.2.2 | V3C99_017659 | 10092594, 9153233, 16103133, 16940157, 10578051
(13Z)-docosenoyl-CoA hydrolase | (13Z)-docosenoyl-CoA + H2O -> cis-erucic acid + CoA + H+ | cytosol | 3.1.2.2 | V3C99_017659 | -
(11Z)-docosenoyl-CoA hydrolase | (11Z)-docosenoyl-CoA + H2O -> cis-cetoleic acid + CoA + H+ | cytosol | 3.1.2.2 | V3C99_017659 | -
Tricosanoyl-CoA hydrolase | H2O + tricosanoyl-CoA -> CoA + H+ + tricosanoic acid | cytosol | 3.1.2.2 | V3C99_017659 | -
Tetracosenoyl-CoA hydrolase | H2O + tetracosanoyl-CoA -> CoA + H+ + lignocerate | cytosol | 3.1.2.2 | V3C99_017659 | 10092594, 9153233, 16103133, 16940157, 10578051
(15Z)-tetracosenoyl-CoA hydrolase | (15Z)-tetracosenoyl-CoA + H2O -> CoA + H+ + nervonic acid | cytosol | 3.1.2.2 | V3C99_017659 | -
Hexacosanoyl-CoA hydrolase | H2O + hexacosanoyl-CoA -> cerotic acid + CoA + H+ | cytosol | 3.1.2.2 | V3C99_017659 | -
Hexacosenoyl-CoA hydrolase | H2O + hexacosenoyl-CoA -> CoA + H+ + ximenic acid | cytosol | 3.1.2.2 | V3C99_017659 | -
Linolenoyl-CoA hydrolase | H2O + linolenoyl-CoA -> CoA + H+ + linolenate | cytosol | 3.1.2.2 | V3C99_017659 | -
(6Z,9Z,12Z,15Z)-octadecatetraenoyl-CoA hydrolase | (6Z,9Z,12Z,15Z)-octadecatetraenoyl-CoA + H2O -> CoA + H+ + stearidonic acid | cytosol | 3.1.2.2 | V3C99_017659 | -
(8Z,11Z,14Z,17Z)-eicosatetraenoyl-CoA hydrolase | (8Z,11Z,14Z,17Z)-eicosatetraenoyl-CoA + H2O -> CoA + H+ + omega-3-arachidonic acid | cytosol | 3.1.2.2 | V3C99_017659 | -
(5Z,8Z,11Z,14Z,17Z)-eicosapentaenoyl-CoA hydrolase | (5Z,8Z,11Z,14Z,17Z)-eicosapentaenoyl-CoA + H2O -> CoA + EPA + H+ | cytosol | 3.1.2.2 | V3C99_017659 | -
(7Z,10Z,13Z,16Z,19Z)-docosapentaenoyl-CoA hydrolase | (7Z,10Z,13Z,16Z,19Z)-docosapentaenoyl-CoA + H2O -> CoA + DPA + H+ | cytosol | 3.1.2.2 | V3C99_017659 | -
(9Z,12Z,15Z,18Z,21Z)-tetracosapentaenoyl-CoA hydrolase | (9Z,12Z,15Z,18Z,21Z)-tetracosapentaenoyl-CoA + H2O -> (9Z,12Z,15Z,18Z,21Z)-TPA + CoA + H+ | cytosol | 3.1.2.2 | V3C99_017659 | -
(6Z,9Z,12Z,15Z,18Z,21Z)-tetracosahexaenoyl-CoA hydrolase | (6Z,9Z,12Z,15Z,18Z,21Z)-tetracosahexaenoyl-CoA + H2O -> (6Z,9Z,12Z,15Z,18Z,21Z)-THA + CoA + H+ | cytosol | 3.1.2.2 | V3C99_017659 | -
(4Z,7Z,10Z,13Z,16Z,19Z)-docosahexaenoyl-CoA hydrolase | (4Z,7Z,10Z,13Z,16Z,19Z)-docosahexaenoyl-CoA + H2O -> CoA + DHA + H+ | cytosol | 3.1.2.2 | V3C99_017659 | -
(11Z,14Z,17Z)-eicosatrienoyl-CoA hydrolase | (11Z,14Z,17Z)-eicosatrienoyl-CoA + H2O -> (11Z,14Z,17Z)-eicosatrienoic acid + CoA + H+ | cytosol | 3.1.2.2 | V3C99_017659 | -
13,16,19-docosatrienoyl-CoA hydrolase | 13,16,19-docosatrienoyl-CoA + H2O -> 13,16,19-docosatrienoic acid + CoA + H+ | cytosol | 3.1.2.2 | V3C99_017659 | -
10,13,16,19-docosatetraenoyl-CoA hydrolase | 10,13,16,19-docosatetraenoyl-CoA + H2O -> 10,13,16,19-docosatetraenoic acid + CoA + H+ | cytosol | 3.1.2.2 | V3C99_017659 | -
12,15,18,21-tetracosatetraenoyl-CoA hydrolase | 12,15,18,21-tetracosatetraenoyl-CoA + H2O -> 12,15,18,21-tetracosatetraenoic acid + CoA + H+ | cytosol | 3.1.2.2 | V3C99_017659 | -
Linoleoyl-CoA hydrolase | H2O + linoleoyl-CoA -> CoA + H+ + linoleate | cytosol | 3.1.2.2 | V3C99_002586 or V3C99_017659 | -
Gamma-linolenoyl-CoA hydrolase | gamma-linolenoyl-CoA + H2O -> CoA + gamma-linolenate + H+ | cytosol | 3.1.2.2 | V3C99_002586 or V3C99_017659 | -
Dihomo-gamma-linolenoyl-CoA hydrolase | dihomo-gamma-linolenoyl-CoA + H2O -> CoA + dihomo-gamma-linolenate + H+ | cytosol | 3.1.2.2 | V3C99_002586 or V3C99_017659 | -
Arachidonyl-CoA hydrolase | arachidonyl-CoA + H2O -> arachidonate + CoA + H+ | cytosol | 3.1.2.2 | V3C99_002586 or V3C99_017659 | -
(7Z,10Z,13Z,16Z)-docosatetraenoyl-CoA hydrolase | (7Z,10Z,13Z,16Z)-docosatetraenoyl-CoA + H2O -> adrenic acid + CoA + H+ | cytosol | 3.1.2.2 | V3C99_017659 | -
(9Z,12Z,15Z,18Z)-tetracosatetraenoyl-CoA hydrolase | (9Z,12Z,15Z,18Z)-tetracosatetraenoyl-CoA + H2O -> (9Z,12Z,15Z,18Z)-TTA + CoA + H+ | cytosol | 3.1.2.2 | V3C99_017659 | -
(6Z,9Z,12Z,15Z,18Z)-tetracosapentaenoyl-CoA hydrolase | (6Z,9Z,12Z,15Z,18Z)-tetracosapentaenoyl-CoA + H2O -> (6Z,9Z,12Z,15Z,18Z)-TPA + CoA + H+ | cytosol | 3.1.2.2 | V3C99_017659 | -
(4Z,7Z,10Z,13Z,16Z)-docosapentaenoyl-CoA hydrolase | (4Z,7Z,10Z,13Z,16Z)-docosapentaenoyl-CoA + H2O -> (4Z,7Z,10Z,13Z,16Z)-DPA + CoA + H+ | cytosol | 3.1.2.2 | V3C99_017659 | -
(11Z,14Z)-eicosadienoyl-CoA hydrolase | (11Z,14Z)-eicosadienoyl-CoA + H2O -> (11Z,14Z)-eicosadienoic acid + CoA + H+ | cytosol | 3.1.2.2 | V3C99_017659 | -
(13Z,16Z)-docosadienoyl-CoA hydrolase | (13Z,16Z)-docosadienoyl-CoA + H2O -> (13Z,16Z)-docosadienoic acid + CoA + H+ | cytosol | 3.1.2.2 | V3C99_017659 | -
10,13,16-docosatrienoyl-CoA hydrolase | 10,13,16-docosatrienoyl-CoA + H2O -> 10,13,16-docosatriynoic acid + CoA + H+ | cytosol | 3.1.2.2 | V3C99_017659 | -
Propanoyl-CoA hydrolase (peroxisomal) | H2O + propanoyl-CoA -> CoA + H+ + propanoate | peroxisome | 3.1.2.2 | V3C99_013654 or V3C99_015552 or V3C99_017659 | 11013297
Acetyl-CoA hydrolase (peroxisomal) | acetyl-CoA + H2O -> acetate + CoA + H+ | peroxisome | 3.1.2.27 | V3C99_013654 or V3C99_015552 or V3C99_017659 | 10092594, 16756494
Formyl-CoA hydrolase | formyl-CoA + H2O -> CoA + formate + H+ | peroxisome | - | - | 9166898
Formyl-CoA hydrolase | formyl-CoA + H2O -> CoA + formate + H+ | cytosol | - | - | 9166898

Genes: V3C99_002586, V3C99_017659, V3C99_013654, V3C99_015552

Subsystem: Acyl-CoA hydrolysis